Neural tube defects
Key event 1561, AOP-Wiki

Level of organisation: Tissue
Upstream events: Cell differentiation, altered; Histone deacetylase inhibition; decreased folate uptake

Part of:
- Histone deacetylase inhibition leads to neural tube defects (AOP 275, as adverse outcome)
- Ceramide synthase inhibition leading to neural tube defects (AOP 449, as adverse outcome)

How it works:
Wrongly differentiated cells may not be able to perform the process of neural tube closure.

How it is measured or detected:
In vitro assays that follow rosettes formation
In vivo animal models